Organism: Homo sapiens
Source: ICELLNET, functional category of intercellular communication
Parent category: receptor

Members (4):
- ADGRA2, ADGRB1, ADGRE5, ADGRL3

Category: cell adhesion adhesion gpcr